Text mining of the figure suggests these Mus musculus genes: Ar, ac, Cdk5

Caption: Signaling cascades activated by glutamate NMDA/AMPA and mGlu receptors. Glutamate activates multiple signaling cascades by activation of NMDA/AMPA and mGlu1/5 receptors (A), leading to the modulation of DARPP-32 phosphorylation at Thr-34 (B) and Thr-75 (C) and the regulation of PP-1 and PKA activities. Pathways leading to increased phospho-Thr-34 DARPP-32 and increased PP-1 inhibition are shown in blue, and those leading to decreased phospho-Thr-34 DARPP-32 and decreased PP-1 inhibition are shown in red. Inhibition of PP-1 by phospho-Thr-34 DARPP-32 and inhibition of PKA by phospho-Thr-75 DARPP-32 are shown in orange. (B) In the initial 15–30 s of incubation, activation of NMDA/AMPA and mGlu5 receptors in nNOS-positive interneurons stimulates the synthesis and release of NO, leading to activation in medium spiny neurons of PKG and DARPP-32 Thr-34 phosphorylation. At 1–5 min of incubation, activation of NMDA/AMPA receptors induces Ca2+-dependent activation of PP-2B, resulting in the dephosphorylation of Thr-34. At 5–10 min of incubation, there is a gradual increase in DARPP-32 Thr-34 phosphorylation. This increase is due, in part, to activation of a pathway involving mGlu5 receptor/PLC/CK1/phospho-Ser-130 DARPP-32, resulting in inhibition of dephosphorylation of phospho-Thr-34 by PP-2B, and, in part, to activation of signaling through the adenosine A2A receptor pathway. A synergistic activation of adenosine A2A receptor signaling involves (i) activation of an mGlu5 receptor/ERK pathway and, through some yet unknown mechanism, increased efficiency of A2A receptor-induced cAMP formation, and (ii) increased extracellular adenosine levels arising from both medium spiny neurons and presynaptic terminals (). (C) In the initial 5 min of incubation, activation of NMDA/AMPA receptors induces Ca2+-dependent activation of PP-2A, resulting in the dephosphorylation of Thr-75. Subsequently, activation of a pathway involving mGlu1 receptor/PLC/CK1/Cdk5 increases the phosphorylation of Thr-75.
Paper: Glutamate regulation of DARPP-32 phosphorylation in neostriatal neurons involves activation of multiple signaling cascades. Akinori Nishi, et al. Proc Natl Acad Sci U S A. 2005 Jan 25;102(4):1199-1204. PMC545831, F8
Pathway figure: Signaling cascades activated by glutamate NMDA/AMPA and mGlu receptors
